Organism: Salmonella typhimurium (strain LT2 / SGSC1412 / ATCC 700720)

Sub-pathway: protein N(6)-(lipoyl)lysine from octanoyl-[acyl-carrier-protein]
Step 1 of 2: Octanoyltransferase, gene lipB (STM0635), UniProt Q8ZR03, EC 2.3.1.181
  octanoyl-[ACP] + L-lysyl-[protein] = N(6)-octanoyl-L-lysyl-[protein] + holo-[ACP] + H(+) [RHEA:17665]
  Location: Cytoplasm
  Function: Catalyzes the transfer of endogenously produced octanoic acid from octanoyl-acyl-carrier-protein onto the lipoyl domains of lipoate-dependent enzymes. Lipoyl-ACP can also act as a substrate although octanoyl-ACP is likely to be the physiological substrate.
  Evidence for the pathway: by sequence model
Step 2 of 2: Lipoyl synthase, gene lipA (STM0633), UniProt Q8ZR04, EC 2.8.1.8
  [[Fe-S] cluster scaffold protein carrying a second [4Fe-4S](2+) cluster] + N(6)-octanoyl-L-lysyl-[protein] + 2 oxidized [2Fe-2S]-[ferredoxin] + 2 S-adenosyl-L-methionine + 4 H(+) = [[Fe-S] cluster scaffold protein] + N(6)-[(R)-dihydrolipoyl]-L-lysyl-[protein] + 4 Fe(3+) + 2 hydrogen sulfide + 2 5'-deoxyadenosine + 2 L-methionine + 2 reduced [2Fe-2S]-[ferredoxin] [RHEA:16585]
  Cofactors: [4Fe-4S] cluster
  Location: Cytoplasm
  Evidence for the pathway: by sequence model

Pathway: protein lipoylation via endogenous pathway (protein modification) in Salmonella typhimurium (strain LT2 / SGSC1412 / ATCC 700720).
